2-Oxobutyrate (cpd00094) in ModelSEED biochemistry

formula C4H5O3, charge -1, mass 101.0; SMILES CCC(=O)C(=O)[O-]; InChIKey TYEYBOSBBBHJIV-UHFFFAOYSA-M

Synonyms: 2-Ketobutanoate; 2-Ketobutyric acid; 2-Oxobutanoate; 2-Oxobutanoic acid; 2-Oxobutyric acid; 2-keto-butyrate; 2-ketobutyrate; 2-ketobutyric acid

KEGG C00109; MetaCyc 2-OXOBUTANOATE; ChEBI 16763; BiGG 2obut

Formed in:
- H2O + L-Methionine <=> NH3 + 2-Oxobutyrate + MTTL (rxn00456, EC 4.4.1.11)
- H+ + Methyloxaloacetate => CO2 + 2-Oxobutyrate (rxn00736, EC 4.1.1.3)
- L-Threonine => NH3 + 2-Oxobutyrate (rxn00737, EC 4.3.1.19)
- H2O + 1-Aminocyclopropane-1-carboxylate <=> NH3 + 2-Oxobutyrate (rxn00738, EC 3.5.99.7, 4.1.99.4-)
- CoA + H+ + (R)-2-Ethylmalate <=> H2O + Acetyl-CoA + 2-Oxobutyrate (rxn00739, EC 2.3.3.6)
- H2O + O-Succinyl-L-homoserine => NH3 + Succinate + H+ + 2-Oxobutyrate (rxn00740, EC 2.5.1.48, 4.3.1.-)
- NAD + 2-Hydroxybutyrate <=> NADH + H+ + 2-Oxobutyrate (rxn00741, EC 1.1.1.27)
- H2O + Cystathionine <=> NH3 + L-Cysteine + 2-Oxobutyrate (rxn00742, EC 4.4.1.1)
- H2O + Homocysteine <=> NH3 + H+ + 2-Oxobutyrate + H2S (rxn00949, EC 4.4.1.2)
- H2O + Selenocystathionine <=> NH3 + 2-Oxobutyrate + Selenocysteine (rxn03374, EC 4.4.1.1)
- H2O + Cystathionine => NH3 + 2-Oxobutyrate + Cysteine (rxn11079)
- Pyridoxol => 2-Oxobutyrate + Glycolaldehyde + Alanine (rxn11664)
- H+ [outside] + 2-Oxobutyrate [outside] <=> H+ [inside] + 2-Oxobutyrate [inside] (rxn12522)
- 2-Oxobutyrate [inside] <=> 2-Oxobutyrate [outside] (rxn13195)
- H2O + 2-Aminobut-2-enoate => NH3 + 2-Oxobutyrate (rxn14167, EC 4.4.1.1, 4.4.1.11)
- Pyridoxol => L-Alanine + 2-Oxobutyrate + Glycolaldehyde (rxn15553)
- Pyridoxol => 2-Oxobutyrate + D-Alanine + Glycolaldehyde (rxn15554)
- L-Homoserine => NH3 + 2-Oxobutyrate (rxn19903, EC 4.4.1.1)
- NAD + beta-erythro-methylmalate <=> NADH + CO2 + 2-Oxobutyrate (rxn24419)
- H2O + L-Cystathionine <=> NH3 + L-Cysteine + 2-Oxobutyrate (rxn30633)
- 2-Hydroxybutyrate + ETR-Quinones <=> 2-Oxobutyrate + ETR-Quinols (rxn45716)
- NADP + (R)-2-hydroxybutyrate <=> NADPH + H+ + 2-Oxobutyrate (rxn48536)
- H+ + 3-carboxy-2-oxobutanoate => CO2 + 2-Oxobutyrate (rxn49709)
- H2O + NAD + (S)-2-Aminobutanoate <=> NADH + NH3 + H+ + 2-Oxobutyrate (rxn50636)
- H2O + (2S)-2-amino-3-butenoate => NH3 + 2-Oxobutyrate (rxn53221)
- NADP + 2-hydroxybutanoate <=> NADPH + H+ + 2-Oxobutyrate (rxn53336)
- 2-Oxoglutarate + (S)-2-Aminobutanoate <=> L-Glutamate + 2-Oxobutyrate (rxn56882)
- (R)-2-hydroxybutyrate + 2 Cytochromes-C-Oxidized <=> 2 H+ + 2-Oxobutyrate + 2 Cytochromes-C-Reduced (rxn57635)
- H2O + Se-Methylselenomethionine <=> NH3 + H+ + 2-Oxobutyrate + Dimethyl selenide (rxn58344)
- 2-Hydroxybutyrate [inside] + ETR-Quinones [outside] <=> 2-Oxobutyrate [inside] + ETR-Quinols [outside] (rxn58578)
Consumed in:
- 0.5 O2 + Phosphate + H+ + 2-Oxobutyrate => H2O + CO2 + Propionyl phosphate (rxn00734)
- NADH + CO2 + 2-Oxobutyrate <=> NAD + D-erythro-3-Methylmalate (rxn00735, EC 1.1.1.85)
- 2-Oxobutyrate + 2-Hydroxyethyl-ThPP <=> TPP + 2-Aceto-2-hydroxybutanoate (rxn03194, EC 2.2.1.6)
- NH3 + 2-Oxobutyrate + Methaneselenol => H2O + Selenomethionine (rxn03263, EC 4.4.1.1, 4.4.1.11)
- CoA + 2-Oxobutyrate <=> Formate + Propionyl-CoA (rxn04794, EC 2.3.1.-, 2.3.1.54)
- CoA + 2-Oxobutyrate + Oxidizedferredoxin <=> CO2 + H+ + Propionyl-CoA + Reducedferredoxin (rxn05940, EC 1.2.7.1, 1.2.7.2)
- Pyruvate + H+ + 2-Oxobutyrate => CO2 + 2-Aceto-2-hydroxybutanoate (rxn08043, EC 2.2.1.6)
- CoA + 2-Oxobutyrate + 2 ferredoxin (oxidized) 2[4Fe-4S] <=> CO2 + H+ + Propionyl-CoA + 2 ferredoxin (reduced) 2[4Fe-4S] (rxn10589)
- NAD + CoA + 2-Oxobutyrate <=> NADH + CO2 + Propionyl-CoA (rxn12777, EC 1.2.1.M8)
- O2 + Phosphate + 2-Oxobutyrate => H2O + CO2 + Propionyl phosphate (rxn12823, EC 1.2.3.-)
- Pyruvate + H+ + 2-Oxobutyrate <=> CO2 + acetohydroxybutyrate (rxn13006)
- CoA + 2-Oxobutyrate + 2 Oxidizedferredoxin <=> CO2 + H+ + Propionyl-CoA + 2 Reducedferredoxin (rxn14178, EC 1.2.7.1, 1.2.7.2)
- CoA + 2-Oxobutyrate + Oxidized-ferredoxins <=> CO2 + H+ + Propionyl-CoA + Reduced-ferredoxins (rxn17398, EC 1.2.7.2)
- 2-Oxobutyrate => 5-hydroxy-2-oxopentanoate (rxn25411)
- H+ + 2-Oxobutyrate + Aminated-Amine-Donors <=> 2-Aminobutyrate + Deaminated-Amine-Donors (rxn26139, EC 2.6.1.-)
- L-Serine + 2-Oxobutyrate => H2O + H+ + N-Acetyl-L-glutamate (rxn38863, EC 3.5.1.14)
- 2 H+ + 2-Oxobutyrate + 2 e- <=> 2-Hydroxybutyrate (rxn42090)
- NH3 + 2-Oxobutyrate => H2O + 2-iminobutanoate (rxn43798, EC 3.5.99.10)
- CoA + 2-Oxobutyrate + 2 Oxidized-ferredoxins <=> CO2 + H+ + Propionyl-CoA + 2 Reduced-ferredoxins (rxn46173)
- CoA + 2-Oxobutyrate + 2 oxidized [2Fe-2S]-[ferredoxin] <=> CO2 + H+ + Propionyl-CoA + 2 reduced [2Fe-2S]-[ferredoxin] (rxn50053)
- H+ + 2-Oxobutyrate => CO2 + Propanal (rxn53820)
- 2-Oxobutyrate + L-Kynurenine => H2O + Kynurenate + (S)-2-Aminobutanoate (rxn56006)
- 2-Oxobutyrate + L-Kynurenine <=> 4-(2-Aminophenyl)-2,4-dioxobutanoate + (S)-2-Aminobutanoate (rxn56007)
- L-Cysteine + 2-Oxobutyrate <=> Mercaptopyruvate + (S)-2-Aminobutanoate (rxn56022)
- L-Tyrosine + 2-Oxobutyrate <=> p-hydroxyphenylpyruvate + (S)-2-Aminobutanoate (rxn56023)
- L-Glutamine + 2-Oxobutyrate <=> 2-Oxoglutaramate + (S)-2-Aminobutanoate (rxn56024)
- L-Methionine + 2-Oxobutyrate <=> 4-methylthio 2-oxobutyrate + (S)-2-Aminobutanoate (rxn56025)
- 2-Oxobutyrate + L-Histidine <=> (S)-2-Aminobutanoate + Imidazole pyruvate (rxn56026)
- L-Phenylalanine + 2-Oxobutyrate <=> Phenylpyruvate + (S)-2-Aminobutanoate (rxn56027)
- 2 H+ [inside] + 2-Oxobutyrate [inside] + 2 e- [outside] <=> 2-Hydroxybutyrate [inside] (rxn59240)
- H+ + 2-Oxobutyrate + Aminated-Amine-Donors <=> (S)-2-Aminobutanoate + Deaminated-Amine-Donors (rxn59315)
- H+ + Acetaldehyde + 2-Oxobutyrate <=> H2O + sotolon (rxn60664)